TAS2R43: pathway-derived functional interactions
Reactome functional interaction network. Organism: Homo sapiens.

- TAS2R43 is functionally linked, without direction, to [same complex, shared input] GNAI1, GNAI2, GNAI3, GNAT3, GNB1, GNG2.
- TAS2R43 is functionally linked, without direction, to [same complex] GNB3, GNG13.
- TAS2R43 is inhibited by (-) [inhibition] GPSM1, GPSM3.